Curated chemical-gene interactions, Comparative Toxicogenomics Database
Organism: Abramis brama

The compound results in decreased activity of protein:
- ACHE, BCHE (PMID 17097718)

Compound: Polychlorinated Biphenyls (MeSH D011078)
